Text mining of the figure suggests these Homo sapiens genes: SOD1, CCS, SCO1, MT-CO2, MT-CO1, COX11, COX17

Caption: Copper is passed (green arrows) to cuproproteins (dark green circles), including metallothioneins Crs5 and Cup1, in for example Saccharomyces cerevisiae, by copper metallochaperones (pale green circles, or ovals if membrane associated). Copper permeases (white ovals) import copper into the cell or deliver Cu(I) to compartments, such as the trans-Golgi network where secreted cuproproteins (such as Fet3) acquire copper. Fet3 oxidizes ferrous ions (curved brown arrow) to provide substrate for high-affinity iron import by Ftr1. P1-type ATPases (such as Ccc2) have one or more soluble N-terminal domains, which engage in regulatory interactions with copper metallochaperones (such as Atx1), but additional Cu(I) donation (hence two arrows) may supply the trans-membrane regions for Cu(I) transport. Metallation of the cytochrome c oxidase complex (CcO) in mitochondria (OM, outer membrane of mitochondria) involves a pathway via Cox11 for the CuB site of the Cox1 subunit, embedded in the inner membrane (IM), and via Sco1 for the CuA site of Cox2, protruding into the intermembrane space (IMS). Cox17 supplies both pathways. Nuclear encoded mitochondrial proteins, such as Cox17 and Ccs1, are imported across the OM unfolded (pale green line) via the TOM translocase then captured in the IMS, following introduction of disulfide bonds (SS) through the actions of Mia40. A sulfhydryl oxidase Erv1 generates a reactive disulfide on Mia40. A small copper ligand (CuL) supplies Cu(I) (dashed arrows) to the IMS copper metallochaperones.
Paper: Copper Metallochaperones. Nigel J. Robinson, et al. Annu Rev Biochem. ;79:537-562. PMC3986808, Figure 2
Pathway figure: Copper is passed (green arrows) to cuproproteins (dark green circles), including metallothioneins Crs5 and Cup1, in for example Saccharomyces cerevisiae, by copper metallochaperones (pale green circles, or ovals if membrane associated)
